MNXR143220: Mannose inositol P 2 ceramide synthase ceramide 1 26C (yeast specific)

Reaction: 1 2 Diacylglycerol (yeast specific) + Mannose inositol P 2 ceramide ceramide 1 26C (yeast specific) = Mannose inositol phosphorylceramide ceramide 1 26C (yeast specific) + Phosphatidyl 1D myo inositol (yeast specific)
Not balanced or not checked.

The same reaction in each source database:
- BiGG MIP2CS126_SC (Mannose inositol P 2 ceramide synthase ceramide 1 26C (yeast specific)): 0.01 1 2 Diacylglycerol  yeast specific C3540H6644O500 + 0.01 Mannose  inositol P 2 ceramide  ceramide 1  26C   yeast specific C6200H11900N100O2400P200 = 0.01 Mannose inositol phosphorylceramide  ceramide 1  26C   yeast specific C5600H10900N100O1600P100 + 0.01 Phosphatidyl 1D myo inositol  yeast specific C4140H7644O1300P100
